NDUFA9: innate immunity interactions
Curated in InnateDB. Organism: Homo sapiens.

RNF2 (RING1B) physically associates with NDUFA9 (physical association). coimmunoprecipitation, epithelial cell, prostate gland, PMID 24457600